EC 3.4.17.21: Glutamate carboxypeptidase II (BRENDA) (part 7 of 8)
Reaction: release of an unsubstituted, C-terminal glutamyl residue, typically from Ac-Asp-Glu or folylpoly-gamma-glutamates

Source tissue (continued):
- small intestine (membrane brush border); Homo sapiens [Thomas 2006]
- spinal cord; Rattus norvegicus, Mus musculus, Homo sapiens [Ajit 2003, Long 2005, Bzdega 2004, Guilarte 2008]
- spinal ganglion; Rattus norvegicus [Berger 1995]
- spleen; Homo sapiens [Guilarte 2008]
- superior cervical ganglion; Rattus norvegicus [Berger 1995]
- testis (GCPIII); Mus musculus [Bzdega 2004]
- trachea; Homo sapiens [Guilarte 2008]
- U-87MG cell; Homo sapiens [Lee 2013a, Choi 2014]
- ventral nerve cord; Procambarus clarkii [Urazaev 2005]

Post-translational modification:
- acetylation (treatment with valproic acid increases the acetylation of glutamate carboxypeptidase II protein at the lysine residues and facilitates a decrease of the poly-ubiquitinated glutamate carboxypeptidase II level. Similarly, M344, a specific histone deacetylase 1/6 inhibitor, also increases the glutamate carboxypeptidase II protein level); Homo sapiens [Choi 2014]
- glycoprotein; Homo sapiens [Carter 1996, Davis 2005]
- glycoprotein (10 possible N-glycosylation sites); Homo sapiens [Mesters 2006]
- glycoprotein (N-glycosylation, correct sorting into appropriate post-Golgi vesicles for targeting into the apical plasma membrane depends on the N-glycosylation of the enzyme, inhibition of N-glycosylation abolishes the polarized enzyme expression, overview); Homo sapiens [Christiansen 2005]
- glycoprotein (PSMA is a transmembrane glycoprotein); Homo sapiens [Elsaesser-Beile 2009]
- glycoprotein (PSMA is a type II transmembrane glycoprotein); Homo sapiens [Regino 2009]
- glycoprotein (identification of the N-glycosylation sites, e.g. N121, N153, N195, N638, and N140, the enzyme is heavily glycosylated); Homo sapiens [Barinka 2004]
- glycoprotein (the enzyme is a type II membrane glycoprotein); Mus musculus, Homo sapiens, Rattus norvegicus [Ghosh 2004]
- glycoprotein (the extracellular domain contains nine potential glycosylation sites); Rattus norvegicus [Bzdega 1997]
- glycoprotein (type II membrane glycoprotein); Homo sapiens, Rattus norvegicus [Zhou 2005]
- glycoprotein (type II transmembrane glycoprotein); Homo sapiens [Kozikowski 2004, Ghosh 2005]
- glycoprotein (type II transmembrane glycoprotein, N- and O-glycosylation, mannose-rich glycosylation renders the enzyme trypsin-insensitive, which is typical for Golgi-located enzyme, overview); Homo sapiens [Castelletti 2006]

Variants:
- GCPII knockout mutant mice do not show an altered phenotype; Mus musculus [Bzdega 2004]
- antitumor immune respone in female C57BL/6 (H-2kb) mice to DNA vaccine and efficiency of truncated human prostate-specific membrane antigen can be can be enhanced by a genetically enhanced adjuvant 4-1BB ligand [4-1BBL] from mouse, overview; Homo sapiens [Kuang 2010]
- downregulation of prostate-specific membrane antigen expression by lentivirus-mediated RNA interference significantly suppresses the growth rates of LNCaP and DU-145 cells. The specific down-regulation arrests cells in G0/G1 phase of cell cycle; Homo sapiens [Guo 2011]
- highly efficient capture and enumeration of low abundance prostate cancer cells using prostate-specific membrane antigen aptamers immobilized to a polymeric microfluidic device, method development and evaluation, overview. PSMA can be used as a marker to select these cells from highly heterogeneous clinical samples, selective isolation of rare circulating prostate tumor cells resident in a peripheral blood matrix, overview; Homo sapiens [Dharmasiri 2009]
- in vivo detection of PSMA-positive tumors in mice by labeled monoclonal antibodies, method development and evaaluation, overview; Homo sapiens [Elsaesser-Beile 2009]
- synthesis of a series of PSMA-targeted 99mTc-chelate complexes for imaging PSMA-expressing human prostate cancer cells, in silico docking studies using the crystal structure of PSMA, overview. Synthesis of core ligand 2-[3-(3-benzyloxycarbonyl-1-tert-butoxycarbonyl-propyl)-ureido]pentanedioic acid di-tert-butyl ester and deprotected core ligand 2-[3-(1,3-bis-tert-butoxycarbonyl-propyl)-ureido]pentanedioic acid 1-tert-butyl ester; Homo sapiens [Kularatne 2009b]
- synthesis of a series of PSMA-targeted 99mTc-chelate complexes for imaging PSMA-expressing human prostate cancer cells, in silico docking studies using the crystal structure of PSMA, overview. The method offers a potential for use in localizing prostate cancer masses, monitoring response to therapy, detecting prostate cancer recurrence following surgery, and selecting patients for subsequent PSMA-targeted chemotherapy. Molecular dynamics, overview; Homo sapiens [Kularatne 2009a]
- the PSMA splice variant of the protein remains intracellular without extracellular domain; Homo sapiens [Mannweiler 2009]
- usage of the ectodomain of PSMA as target for a retargeted measles virus, that harbors a single-chain antibody specific for the extracellular domain of PSMA (J591) inserted as a C-terminal extension on its viral attachment protein. Live attenuated vaccine strain of measles virus has promising antitumor activity. Fully retargetedMVthat infects cells exclusively through the PSMA receptor, which is overexpressed on prostate cancer cells and tumor neovasculature, method, overview. Stable transfection of LNCaP cells. The construct leads to tumor regression; Homo sapiens [Liu 2009a]
- DELTA1-42 (the recombinantly expressed extracellular domain has a cytosolic localization compared to sell surface membrane localization of the full-length enzyme. Less than 5% of the activity of the wild-type enzyme); Homo sapiens [Meighan 2003]
- DELTA20-42 (mutant enzyme omitting the transmembrane domain is associated with the cell surface membrane as is the full-length enzyme. Less than 5% of the activity of the wild-type enzyme); Homo sapiens [Meighan 2003]
- E424A (catalytically inactive, series of X-ray structures of complexes a panel of naturally occurring polyglutamylated folates); Homo sapiens [Navratil 2014]
- E424A (inactive mutant enzyme); Homo sapiens [Navratil 2016]
- E424A (mutant, complete loss of catalytic activity); Homo sapiens [Klusak 2009]
- H380G (site-directed mutagenesis, active site mutant, inactive mutant); Homo sapiens [Ghosh 2005]
- H475Y (C1561T single nucleotide polymorphism located in the putative catalytic region of the enzyme); Homo sapiens [Lopreato 2008]
- H475Y (X-ray structure in complex with substrate N-acetyl-L-aspartyl-L-glutamate,wild-type and the H475 variant are functionally identical. both proteins share an almost identical arrangement of amino acids in the vicinity of residue 475, and the imidazole ring of wild-type His475 and the benzene ring of Tyr475 overlap spatiallyl); Homo sapiens [Navratil 2014]
- L4A/L5A (site-directed mutagenesis, internalization motif mutant, active mutant, no endocytic internalization); Homo sapiens [Ghosh 2005]
- N121A (site-directed mutagenesis of an N-glycosylation site, nearly inactive enzyme); Homo sapiens [Barinka 2004]
- N140A (site-directed mutagenesis of an N-glycosylation site, nearly inactive enzyme); Homo sapiens [Barinka 2004]
- N153A (site-directed mutagenesis of an N-glycosylation site, nearly inactive enzyme); Homo sapiens [Barinka 2004]
- N195A (site-directed mutagenesis of an N-glycosylation site, nearly inactive enzyme); Homo sapiens [Barinka 2004]
- N336A (site-directed mutagenesis of an N-glycosylation site leads to 45% reduced activity compared to the wild-type enzyme); Homo sapiens [Barinka 2004]
- N336A (site-directed mutagenesis, glycosylation site E mutant, inactive mutant, no endocytic internalization); Homo sapiens [Ghosh 2005]
- N459A (site-directed mutagenesis, glycosylation site E mutant, inactive mutant, no endocytic internalization); Homo sapiens [Ghosh 2005]
- N476A (site-directed mutagenesis of an N-glycosylation site leads to 70% reduced activity compared to the wild-type enzyme); Homo sapiens [Barinka 2004]
- N476A (site-directed mutagenesis, glycosylation site E mutant, inactive mutant, no iendocytic nternalization); Homo sapiens [Ghosh 2005]
- N51A (site-directed mutagenesis of an N-glycosylation site leads to 75% reduced activity compared to the wild-type enzyme); Homo sapiens [Barinka 2004]
- N638A (site-directed mutagenesis of an N-glycosylation site, nearly inactive enzyme); Homo sapiens [Barinka 2004]
- N638A (site-directed mutagenesis, glycosylation site F mutant, inactive mutant); Homo sapiens [Ghosh 2005]
- N76A (site-directed mutagenesis of an N-glycosylation site leads to 25% reduced activity compared to the wild-type enzyme); Homo sapiens [Barinka 2004]
- R463L (no major differences between the mutant and the wild-type enzyme for the kinetic parameters of folyl-gamma-L-glutamic acid hydrolysis, a slight decrease in KM values for both N-acetyl-L-aspartyl-L-glutamate and folyl-(gamma-L-glutamic acid)2, folyl-(gamma-L-glutamic acid)3, folyl-(gamma-L-glutamic acid)4); Homo sapiens [Navratil 2014]
- R511L (no major differences between the mutant and the wild-type enzyme for the kinetic parameters of folyl-gamma-L-glutamic acid hydrolysis, a slight decrease in KM values for both N-acetyl-L-aspartyl-L-glutamate and folyl-(gamma-L-glutamic acid)2, folyl-(gamma-L-glutamic acid)3, folyl-(gamma-L-glutamic acid)4); Homo sapiens [Navratil 2014]
- T640A (site-directed mutagenesis of an N-glycosylation site, nearly inactive enzyme); Homo sapiens [Barinka 2004]
- W541A (no major differences between the mutant and the wild-type enzyme for the kinetic parameters of folyl-gamma-L-glutamic acid hydrolysis, a slight decrease in KM values for both N-acetyl-L-aspartyl-L-glutamate and folyl-(gamma-L-glutamic acid)2, folyl-(gamma-L-glutamic acid)3, folyl-(gamma-L-glutamic acid)4); Homo sapiens [Navratil 2014]

Subunits:
- overall fold and quaternary arrangement of the GCPIII molecule, overview; Homo sapiens [Hlouchova 2009]
- the PSMA protein has intracellular, transmembrane and extracellular domains; Homo sapiens [Mannweiler 2009]
- the enzyme is a is monomeric or dimeric type II membrane glycoprotein with an intracellular segment, a transmembrane domain, and an extensive extracellular domain; Mus musculus [Ghosh 2004]
- the enzyme is a type II membrane glycoprotein with an intracellular segment, a transmembrane domain, and an extensive extracellular domain; Rattus norvegicus [Ghosh 2004]
- the enzyme is monomeric or dimeric a type II membrane glycoprotein with an intracellular segment of amino acid residues 1-18, a transmembrane domain of residues 19-43, and an extensive extracellular domain comprising residues 44-750; Homo sapiens [Ghosh 2004]
- the enzyme posseses an extracellular domain, a transmembrane segment, and a cytoplasmic tail; Homo sapiens [Christiansen 2005]
- x * 110000-120000, SDS-PAGE; Homo sapiens [Meighan 2003]
- x * 94000, SDS-PAGE; Rattus norvegicus [Stauch Slusher 1990]
- x * 97000, SDS-PAGE; Rattus norvegicus [Berger 1995]
- dimer (homodimer, the enzyme folds into three domains: a protease-like, an apical, and a C-terminal domain which are all involved in substrate binding, three-dimensional structure analysis, crystal structure); Homo sapiens [Mesters 2006]

Molecular weight:
- domain structure, sequence alignment with transferrin receptor, the catalytic domain can be assigned to the peptidase family M28; Homo sapiens [Rawlings 1997]
- 100000 Da (about); Homo sapiens [Regino 2009]
- 100000 Da (determined by SDS-PAGE and Western Blot analysis); Mus musculus [Han 2009]
- 84000 Da (calculation from sequence of cDNA, short intracellular domain, single transmembrane element, large glubular extracellular domain); Homo sapiens [Carter 1996]
- 84490 Da (sequence of cDNA, nonglycosylated enzyme form, the extracellular domain contains nine potential N- glycosylation sites); Rattus norvegicus [Bzdega 1997]
- 85000 Da (determined by SDS-PAGE and Western Blot analysis); Rattus norvegicus [Carozzi 2008]
- 94000 Da (x * 94000, SDS-PAGE); Rattus norvegicus [Stauch Slusher 1990]
- 97000 Da (x * 97000, SDS-PAGE); Rattus norvegicus [Berger 1995]

pH optimum:
- 5 (second optimum at pH 8); Homo sapiens [Pinto 1996]
- 7; Rattus norvegicus [Robinson 1987]
- 7.4 (activity assay); Homo sapiens [Klusak 2009]
- 7.4 (assay at); Homo sapiens, Rattus norvegicus, Mus musculus, Canis lupus familiaris, Macaca mulatta, Macaca fascicularis [Kozikowski 2004, Yamamoto 2004, Aggarwal 2006, Liu 2009b]
- 7.5 (assay at); Mus musculus [Bzdega 2004]
- 7.7 (assay at, recombinant enzyme); Homo sapiens [Thomas 2010]
- 8 (second optimum at pH 5); Homo sapiens [Pinto 1996]

pH range:
- pH profile; Mus musculus [Bzdega 2004]
- 6-7.4 (more than 50% of maximal activity in this range); Rattus norvegicus [Robinson 1987]

Temperature optimum:
- 37 °C; Rattus norvegicus [Robinson 1987]
- 37 °C (activity assay); Homo sapiens [Klusak 2009]
- 37 °C (assay at); Homo sapiens, Rattus norvegicus, Mus musculus, Canis lupus familiaris, Macaca mulatta, Macaca fascicularis [Kozikowski 2004, Yamamoto 2004, Bzdega 2004, Aggarwal 2006, Liu 2009b]
- 37 °C (assay at, recombinant enzyme); Homo sapiens [Thomas 2010]
- 37 °C (in vivo assay at); Rattus norvegicus [Zhong 2005]

Temperature range:
- 25-80 °C (more than 50% of maximal activity in this range); Rattus norvegicus [Robinson 1987]

Stability:
- acetylation of glutamate carboxypeptidase II is facilitated by histone deacetylase 1, and the acetylated glutamate carboxypeptidase II is more stable than the non-acetylated glutamate carboxypeptidase II. The stability of the carboxypeptidase II protein is regulated by histone deacetylase 1 through acetylation at the lysine 479 residue; Homo sapiens [Choi 2018]
- even a slight disruption of the Ca2+-binding site destabilizes the three-dimensional fold of the enzyme; Homo sapiens [Ptacek 2018]

Crystal structure:
- GCPIII ectodomain in a pseudo-unliganded state and in a complex with product L-glutamate, or the phosphapeptide transition state mimetic (2S,3'S)-[[(3'-amino-3'-carboxy-propyl)-hydroxyphosphinoyl]methyl]-pentanedioic acid, or quisqualic acid, a glutamate biostere, X-ray diffraction structure determination and analysis at 1.29-1.56 A resolution, modelling; Homo sapiens [Hlouchova 2009]
- hanging-drop vapor-diffusion method, crystal structures of human glutamate carboxypeptidase II in complex with a series of phosphoramidate-based inhibitors harboring effector functions of diverse physicochemical characteristics; Homo sapiens [Novakova 2016a]
- in complex with inhibitors N-2-([(1S)-1-carboxy-2-(furan-2-yl)ethyl]carbamoyl)-N-6-(4-iodobenzoyl)-L-lysine, N-2-([(1S)-1-carboxybut-3-yn-1-yl]carbamoyl)-N-6-(4-iodobenzoyl)-L-lysine, and N-([(1S)-1-carboxy-5-([(4-iodophenyl)carbonyl]amino)pentyl]carbamoyl)-L-glutamic acid, PDB entries 4OC2, 4OC3, and 3D7H, respectively; Homo sapiens [Pavlicek 2014]
- prostate-specific membrane antigen crystal structure analysis; Homo sapiens [Zhou 2005]
- purified recombinant extracellular portion of the enzyme, comprising residues 44-750, in complex with GPI-18431, a iodobenzyl derivative of inhibitor 2-PMPA, hanging drop vapour diffusion method, room temperature, 0.002 ml protein solution, containing 0.2 mM GPI-18431, is mixed with 0.002 ml well solution containing 20 mM HEPES, pH 7.5, 0.2 M NaCl, 5% w/v PEG 400, and 15%w/v PEG 1500, 1-2 weeks, X-ray diffraction structure determination and analysis at 2.2 A resolution; Homo sapiens [Mesters 2006]
- purified recombinant His6-tagged extracellular portion, which contains bound Zn2+, hanging drop vapour diffusion method, 0.0008 ml of 10 mg/ml protein in 20 mM Tris, pH 7.5, is mixed with an equal volume of reservoir solution containing 18% PEG 3350, 0.2 M sodium thiocyanate, 4°C, cryoprotection by 20% glycerol, X-ray diffrcation structure determination and analysis at 3.5 A resolution; Homo sapiens [Davis 2005]
- the crystal structure of GCPII(E424A) in complex with N-acetyl-L-aspartyl-L-glutamate is determined at 1.70 A resolution; Homo sapiens [Klusak 2009]
- the structures of human GCPII in complex with (S)-2-(3-((R)-1-carboxy-(2-methylthio)ethyl)ureido)pentanedioic acid, (S)-2-(3-((S)-1-carboxy-2-(4-hydroxy-3-iodophenyl)ethyl)ureido)pentanedioic acid, (S)-2-(3-((R)-1-carboxy-2-(4-fluorobenzylthio)ethyl)ureido)pentanedioic acid and (S)-2-(3-((S)-1-carboxy-(4-iodobenzamido)pentyl)ureido)pentanedioic acid are solved to a resolution of 1.75, 1.54, 1.69 and 1.55 A, respectively; Homo sapiens [Barinka 2008]
- X-ray crystal structure of glutamate carboxypeptidase II in complex with (S)-2-(3-((S)-1-carboxy-5-(1,2-dicarba-closo-dodecarboranylamido) pentyl)ureido)pentanedioic acid at 1.79 A resolution. The X-ray analysis reveals that the bulky closo-carborane cluster is located in the spacious entrance funnel region of the enzyme, indicating that the carborane cluster can be further structurally modified to identify promising lead structures of novel glutamate carboxypeptidase II inhibitors; Homo sapiens [Youn 2015]
- X-ray structure of human glutamate carboxypeptidase II in complex with hydroxamate-based inhibitors; Homo sapiens [Novakova 2016b]
- X-ray structure of the inactive enzyme with the engineered mutation E424A in complex with beta-citrylglutamate, hanging drop vapour diffusion method; Homo sapiens [Navratil 2016]
- X-ray structures of seven complexes of the hydrolytically inactive recombinant E424A mutant and polyglutamylated folates substrates, refined at resolutions of between 1.65 and 2.00 A, and mutant H475Y, in complex with substrate N-acetyl-L-aspartyl-L-glutamate to 1.83 A resolution; Homo sapiens [Navratil 2014]

Cloning:
- a 20.7 kb gene fragment encoding exons 1-3 is subcloned and analyzed by restriction mapping; Mus musculus [Han 2009]
- cloning and expression of the His6-tagged extracellular portion of the enzyme in High5 cells using the baculovirus transfection system, secretion of the glycosylated extracellular domain; Homo sapiens [Davis 2005]
- construction of the DNA vaccines carrying truncated human tPSMA gene driven by the cytomegalovirus promoter and mouse 4-1BBL gene driven by an IRES; Homo sapiens [Kuang 2010]
- expression in CHO cells; Homo sapiens [Kozikowski 2004]
- expression in COS-1 cells, mannose-rich glycosylation of the recombinant enzyme in absence of an inhibitor, recombinant glycosylation and subcellular transport analysis, overview, stable expression in MDCK cells at the cell surface; Homo sapiens [Castelletti 2006]
- expression in Drosophila S2 cells; Homo sapiens [Navratil 2014]
- expression in DU145 cell line; Homo sapiens [Carter 1996]
- expression in PC3 cell; Homo sapiens [Lee 2013a]
- expression of the full-length enzyme and the mutant enzymes DEALTA20-42 and DELTA1-42 in HEK293 cells; Homo sapiens [Meighan 2003]
- expression of wild-type and mutant enzymes in PC3 cells; Homo sapiens [Ghosh 2005]
- for expression in Drosophila Schneiders S2 cells; Homo sapiens [Klusak 2009]
- gene FOLH1, DNA sequence variants analysis, expression regulation by PMSA enhancer, PSME, involving Ca2+, overview, localization on chromosome 11p11-12, another highly homologous gene is located at 11q14.3 and is expressed in several tissues, e.g. kidney and liver, but not in prostate; Homo sapiens [Ghosh 2004]
- gene Naalad2, DNA and amino acid sequence determination and analysis, expression of GCPIII in CHO cells; Mus musculus [Bzdega 2004]
- gene PMSA, DNA sequence variants analysis, expression regulation by PMSA enhancer, PSME, involving Ca2+, overview; Mus musculus [Ghosh 2004]
- genetic structure, overview; Homo sapiens [Mesters 2006]
- recombinant expression; Rattus norvegicus [Thomas 2006]
- stable expression in MDCK cells of truncated PMSA-DELTA103-750 as GFP-fusion protein and of the extracellular domain; Homo sapiens [Christiansen 2005]
- stable expression of wild-type and mutant enzymes in S2 cells, secretion of the enzyme, which is prevented by blocking the N-glycosylation; Homo sapiens [Barinka 2004]
- the extracellular part, amino acids 44-750, of human GCPII is cloned and heterologously overexpressed in Drosophila Schneiders S2 cells; Homo sapiens [Barinka 2008]
- the gene is homologuos to the prostrate-specific membrane antigen; Rattus norvegicus [Bzdega 1997]

References:
[Rawlings 1997] Rawlings, N.D.; Barrett, A.J. Structure of membrane glutamate carboxypeptidase (1997), Biochim. Biophys. Acta, 1339, 247-252.
[Bzdega 1997] Bzdega, T.; Turi, T.; Wroblewska, B.; She, D.; Chung, H.S.; Kim, H.; Neale, J.H. Molecular cloning of a peptidase against N-aspartylglutamate from a rat hippocampal cDNA library (1997), J. Neurochem., 69, 2270-2277.
[Robinson 1987] Robinson, M.B.; Blakely, R.D.; Couto, R.; Coyle, J.T. Hydrolysis of the brain dipeptide N-acetyl-L-aspartyl-L-glutamate (1987), J. Biol. Chem., 262, 14498-14506.
[Carter 1996] Carter, R.E.; Feldman, A.R.; Coyle, J.T. Prostrate-specific membrane antigen is a hydrolase with substrate and pharmacologic characteristics of a neuropeptidase (1996), Proc. Natl. Acad. Sci. USA, 93, 749-753.
[Pinto 1996] Pinto, J.T.; Suffoletto, B.P.; Berzin, T.M.; Qiao, C.H.; Lin, S.; Tong, W.P.; May, F.; Mukherjee, B.; Heston, W.D.W. Prostate-specific membrane antigen: a novel folate hydrolase in human prostatic carcinoma cells (1996), Clin. Cancer Res., 2, 1445-1451.
[Berger 1995] Berger, U.V.; Carter, R.E.; McKee, M.; Coyle, J.T. N-Acetylated alpha-linked acidic dipeptidase is expressed by non-myelinating-Schwann cells in the peripheral nervous system (1995), J. Neurocytol., 24, 9-109.
[Stauch Slusher 1990] Stauch Slusher, B.; Robinson, M.B.; Tsai, G.; Simmons, M.L.; Richards, S.S.; Coyle, J.T. Rat brain N-acetylated alpha-linked acidic dipeptidase activity (1990), J. Biol. Chem., 265, 21297-21301.
[Ajit 2003] Ajit, G.T.; Corse, A.M.; Coccia, C.F.; Bilak, M.M.; Rothstein, J.D.; Slusher, B.S. NAALADase inhibition protects motor neurons against chronic glutamate toxicity (2003), Eur. J. Pharmacol., 471, 177-184.
[Kozikowski 2004] Kozikowski, A.P.; Zhang, J.; Nan, F.; Petukhov, P.A.; Grajkowska, E.; Wroblewski, J.T.; Yamamoto, T.; Bzdega, T.; Wroblewska, B.; Neale, J.H. Synthesis of urea-based inhibitors as active site probes of glutamate carboxypeptidase II: efficacy as analgesic agents (2004), J. Med. Chem., 47, 1729-1738.
[Meighan 2003] Meighan, M.A.; Dickerson, M.T.; Glinskii, O.; Glinsky, V.V.; Wright, G.L., Jr.; Deutscher, S.L. Recombinant glutamate carboxypeptidase II (prostate specific membrane antigen-PSMA)-cellular localization and bioactivity analyses (2003), J. Protein Chem., 22, 317-326.
[Thomas 2006] Thomas, A.G.; Wozniak, K.M.; Tsukamoto, T.; Calvin, D.; Wu, Y.; Rojas, C.; Vornov, J.; Slusher, B.S. Glutamate carboxypeptidase II (NAALADase) inhibition as a novel therapeutic strategy (2006), Adv. Exp. Med. Biol., 576, 327-37.
[Ghosh 2005] Ghosh, A.; Wang, X.; Klein, E.; Heston, W.D. Novel role of prostate-specific membrane antigen in suppressing prostate cancer invasiveness (2005), Cancer Res., 65, 727-731.
[Mesters 2006] Mesters, J.R.; Barinka, C.; Li, W.; Tsukamoto, T.; Majer, P.; Slusher, B.S.; Konvalinka, J.; Hilgenfeld, R. Structure of glutamate carboxypeptidase II, a drug target in neuronal damage and prostate cancer (2006), EMBO J., 25, 1375-1384.
[Yamamoto 2004] Yamamoto, T.; Hirasawa, S.; Wroblewska, B.; Grajkowska, E.; Zhou, J.; Kozikowski, A.; Wroblewski, J.; Neale, J.H. Antinociceptive effects of N-acetylaspartylglutamate (NAAG) peptidase inhibitors ZJ-11, ZJ-17 and ZJ-43 in the rat formalin test and in the rat neuropathic pain model (2004), Eur. J. Neurosci., 20, 483-494.
[Long 2005] Long, J.B.; Yourick, D.L.; Slusher, B.S.; Robinson, M.B.; Meyerhoff, J.L. Inhibition of glutamate carboxypeptidase II (NAALADase) protects against dynorphin A-induced ischemic spinal cord injury in rats (2005), Eur. J. Pharmacol., 508, 115-122.
[Castelletti 2006] Castelletti, D.; Fracasso, G.; Alfalah, M.; Cingarlini, S.; Colombatti, M.; Naim, H.Y. Apical transport and folding of prostate-specific membrane antigen occurs independent of glycan processing (2006), J. Biol. Chem., 281, 3505-3512.
[Ghosh 2004] Ghosh, A.; Heston, W.D. Tumor target prostate specific membrane antigen (PSMA) and its regulation in prostate cancer (2004), J. Cell. Biochem., 91, 528-539.
[Bzdega 2004] Bzdega, T.; Crowe, S.L.; Ramadan, E.R.; Sciarretta, K.H.; Olszewski, R.T.; Ojeifo, O.A.; Rafalski, V.A.; Wroblewska, B.; Neale, J.H. The cloning and characterization of a second brain enzyme with NAAG peptidase activity (2004), J. Neurochem., 89, 627-635.
[Urazaev 2005] Urazaev, A.K.; Grossfeld, R.M.; Lieberman, E.M. Regulation of glutamate carboxypeptidase II hydrolysis of N-acetylaspartylglutamate (NAAG) in crayfish nervous tissue is mediated by glial glutamate and acetylcholine receptors (2005), J. Neurochem., 93, 605-610.
[Zhong 2005] Zhong, C.; Zhao, X.; Sarva, J.; Kozikowski, A.; Neale, J.H.; Lyeth, B.G. NAAG peptidase inhibitor reduces acute neuronal degeneration and astrocyte damage following lateral fluid percussion TBI in rats (2005), J. Neurotrauma, 22, 266-276.
[Christiansen 2005] Christiansen, J.J.; Rajasekaran, S.A.; Inge, L.; Cheng, L.; Anilkumar, G.; Bander, N.H.; Rajasekaran, A.K. N-glycosylation and microtubule integrity are involved in apical targeting of prostate-specific membrane antigen: implications for immunotherapy (2005), Mol. Cancer Ther., 4, 704-714.
[Zhou 2005] Zhou, J.; Neale, J.H.; Pomper, M.G.; Kozikowski, A.P. NAAG peptidase inhibitors and their potential for diagnosis and therapy (2005), Nat. Rev. Drug Discov., 4, 1015-1026.
[Davis 2005] Davis, M.I.; Bennett, M.J.; Thomas, L.M.; Bjorkman, P.J. Crystal structure of prostate-specific membrane antigen, a tumor marker and peptidase (2005), Proc. Natl. Acad. Sci. USA, 102, 5981-5986.
[Aggarwal 2006] Aggarwal, S.; Ricklis, R.M.; Williams, S.A.; Denmeade, S.R. Comparative study of PSMA expression in the prostate of mouse, dog, monkey, and human (2006), Prostate, 66, 903-910.
[Barinka 2004] Barinka, C.; Sacha, P.; Sklenar, J.; Man, P.; Bezouska, K.; Slusher, B.S.; Konvalinka, J. Identification of the N-glycosylation sites on glutamate carboxypeptidase II necessary for proteolytic activity (2004), Protein Sci., 13, 1627-1635.
[Klusak 2009] Klusak, V.; Barinka, C.; Plechanovova, A.; Mlcochova, P.; Konvalinka, J.; Rulisek, L.; Lubkowski, J. Reaction mechanism of glutamate carboxypeptidase II revealed by mutagenesis, X-ray crystallography, and computational methods (2009), Biochemistry, 48, 4126-4138.
[Lopreato 2008] Lopreato, F.R.; Stabler, S.P.; Carvalho, F.R.; Hirata, R.D.; Hirata, M.H.; Robi, D.L.; Sampaio-Neto, L.F.; Allen, R.H.; Guerra-Shinohara, E.M. Relationships between gene polymorphisms of folate-related proteins and vitamins and metabolites in pregnant women and neonates (2008), Clin. Chim. Acta, 398, 134-139.
[Carozzi 2008] Carozzi, V.A.; Canta, A.; Oggioni, N.; Ceresa, C.; Marmiroli, P.; Konvalinka, J.; Zoia, C.; Bossi, M.; Ferrarese, C.; Tredici, G.; Cavaletti, G. Expression and distribution of high affinity glutamate transporters GLT1, GLAST, EAAC1 and of GCPII in the rat peripheral nervous system (2008), J. Anat., 213, 539-546.
[Barinka 2008] Barinka, C.; Byun, Y.; Dusich, C.L.; Banerjee, S.R.; Chen, Y.; Castanares, M.; Kozikowski, A.P.; Mease, R.C.; Pomper, M.G.; Lubkowski, J. Interactions between human glutamate carboxypeptidase II and urea-based inhibitors: structural characterization (2008), J. Med. Chem., 51, 7737-7743.
[Guilarte 2008] Guilarte, T.R.; Hammoud, D.A.; McGlothan, J.L.; Caffo, B.S.; Foss, C.A.; Kozikowski, A.P.; Pomper, M.G. Dysregulation of glutamate carboxypeptidase II in psychiatric disease (2008), Schizophr. Res., 99, 324-332.
[Han 2009] Han, L.; Picker, J.D.; Schaevitz, L.R.; Tsai, G.; Feng, J.; Jiang, Z.; Chu, H.C.; Basu, A.C.; Berger-Sweeney, J.; Coyle, J.T. Phenotypic characterization of mice heterozygous for a null mutation of glutamate carboxypeptidase II (2009), Synapse, 63, 625-635.
[Thomas 2010] Thomas, A.G.; Rojas, C.J.; Hill, J.R.; Shaw, M.; Slusher, B.S. Bioanalysis of N-acetyl-aspartyl-glutamate as a marker of glutamate carboxypeptidase II inhibition (2010), Anal. Biochem., 404, 94-96.
[Regino 2009] Regino, C.A.; Wong, K.J.; Milenic, D.E.; Holmes, E.H.; Garmestani, K.; Choyke, P.L.; Brechbiel, M.W. Preclinical evaluation of a monoclonal antibody (3C6) specific for prostate-specific membrane antigen (2009), Curr. Radiopharm., 2, 9-17.
[Dharmasiri 2009] Dharmasiri, U.; Balamurugan, S.; Adams, A.A.; Okagbare, P.I.; Obubuafo, A.; Soper, S.A. Highly efficient capture and enumeration of low abundance prostate cancer cells using prostate-specific membrane antigen aptamers immobilized to a polymeric microfluidic device (2009), Electrophoresis, 30, 3289-3300.
[Hlouchova 2009] Hlouchova, K.; Barinka, C.; Konvalinka, J.; Lubkowski, J. Structural insight into the evolutionary and pharmacologic homology of glutamate carboxypeptidases II and III (2009), FEBS J., 276, 4448-4462.
[Elsaesser-Beile 2009] Elsaesser-Beile, U.; Reischl, G.; Wiehr, S.; Buehler, P.; Wolf, P.; Alt, K.; Shively, J.; Judenhofer, M.S.; Machulla, H.J.; Pichler, B.J. PET imaging of prostate cancer xenografts with a highly specific antibody against the prostate-specific membrane antigen (2009), J. Nucl. Med., 50, 606-611.
[Guo 2011] Guo, Z.; Huang, H.; Zeng, L.; Du, T.; Xu, K.; Lin,T.; Jiang, C.; Dong, W.; Cao, Y.; Chen, J.; Zhong, W.; Huang, J. Lentivirus-mediated RNAi knockdown of prostate-specific membrane antigen suppresses growth, reduces migration ability and the invasiveness of prostate cancer cells (2011), Med. Oncol., 28, 878-887.
[Kularatne 2009a] Kularatne, S.A.; Wang, K.; Santhapuram, H.K.; Low, P.S. Prostate-specific membrane antigen targeted imaging and therapy of prostate cancer using a PSMA inhibitor as a homing ligand (2009), Mol. Pharm., 6, 780-789.
[Kularatne 2009b] Kularatne, S.A.; Zhou, Z.; Yang, J.; Post, C.B.; Low, P.S. Design, synthesis, and preclinical evaluation of prostate-specific membrane antigen targeted (99m)Tc-radioimaging agents (2009), Mol. Pharm., 6, 790-800.
[Mannweiler 2009] Mannweiler, S.; Amersdorfer, P.; Trajanoski, S.; Terrett, J.; King, D.; Mehes, G. Heterogeneity of prostate-specific membrane antigen (PSMA) expression in prostate carcinoma with distant metastasis (2009), Pathol. Oncol. Res., 15, 167-172.
[Liu 2009a] Liu, C.; Hasegawa, K.; Russell, S.J.; Sadelain, M.; Peng, K.W. Prostate-specific membrane antigen retargeted measles virotherapy for the treatment of prostate cancer (2009), Prostate, 69, 1128-1141.
[Liu 2009b] Liu, T.; Wu, L.Y.; Choi, J.K.; Berkman, C.E. In vitro targeted photodynamic therapy with a pyropheophorbide - a conjugated inhibitor of prostate-specific membrane antigen (2009), Prostate, 69, 585-594.
[Kuang 2010] Kuang, Y.; Zhu, H.; Weng, X.; Liu, X.; Chen, Z.; Chen, H.; Jiang, B.; Zheng, Y. Antitumor immune response induced by DNA vaccine encoding human prostate-specific membrane antigen and mouse 4-1BBL (2010), Urology, 76, 510e1-510e6.
[Lee 2013a] Lee, S.; Kim, H.; Cheong, Y.; Kim, M.; Jo, S.; Youn, H.; Park, S. S1 pocket of glutamate carboxypeptidase II: A new binding site for amyloid-beta degradation (2013), Biochem. Biophys. Res. Commun., 438, 765-771.
[Choi 2014] Choi, J.; Kim, J.; Jo, S. Acetylation regulates the stability of glutamate carboxypeptidase II protein in human astrocytes (2014), Biochem. Biophys. Res. Commun., 450, 372-377.
[Pavlicek 2014] Pavlicek, J.; Ptacek, J.; Cerny, J.; Byun, Y.; Skultetyova, L.; Pomper, M.G.; Lubkowski, J.; Barinka, C. Structural characterization of P1-diversified urea-based inhibitors of glutamate carboxypeptidase II (2014), Bioorg. Med. Chem. Lett., 24, 2340-2345.
[Navratil 2014] Navratil, M.; Ptacek, J.; Sacha, P.; Starkova, J.; Lubkowski, J.; Bakinka, C.; Konvalinka, J. Structural and biochemical characterization of the folyl-poly-gamma-L-glutamate hydrolyzing activity of human glutamate carboxypeptidase II (2014), FEBS J., 281, 3228-3242.
[Choi 2018] Choi, J.Y.; Ko, J.H.; Jo, S.A. HDAC1 regulates the stability of glutamate carboxypeptidase II protein by modulating acetylation status of lysine 479 residue (2018), Biochem. Biophys. Res. Commun., 497, 416-423 .
[Youn 2015] Youn, S.; Kim, K.; Ptacek, J.; Ok, K.; Novakova, Z.; Kim, Y.; Koo, J.; Barinka, C.; Byun, Y. Carborane-containing urea-based inhibitors of glutamate carboxypeptidase II Synthesis and structural characterization (2015), Bioorg. Med. Chem. Lett., 25, 5232-5236 .
[Novakova 2016a] Novakova, Z.; Cerny, J.; Choy, C.J.; Nedrow, J.R.; Choi, J.K.; Lubkowski, J.; Berkman, C.E.; Barinka, C. Design of composite inhibitors targeting glutamate carboxypeptidase II the importance of effector functionalities (2016), FEBS J., 283, 130-143 .
[Navratil 2016] Navratil, M.; Tykvart, J.; Schimer, J.; Pachl, P.; Navratil, V.; Rokob, T.; Hlouchova, K.; Rulisek, L.; Konvalinka, J. Comparison of human glutamate carboxypeptidases II and III reveals their divergent substrate specificities (2016), FEBS J., 283, 2528-2545 .
[Novakova 2016b] Novakova, Z.; Wozniak, K.; Jancarik, A.; Rais, R.; Wu, Y.; Pavlicek, J.; Ferraris, D.; Havlinova, B.; Ptacek, J.; Vavra, J.; Hin, N.; Rojas, C.; Majer, P.; Slusher, B.S.; Tsukamoto, T.; Barinka, C. Unprecedented binding mode of hydroxamate-based inhibitors of glutamate carboxypeptidase II structural characterization and biological activity (2016), J. Med. Chem., 59, 4539-4550 .
[Ptacek 2018] Ptacek, J.; Nedvedova, J.; Navratil, M.; Havlinova, B.; Konvalinka, J.; Barinka, C. The calcium-binding site of human glutamate carboxypeptidase II is critical for dimerization, thermal stability, and enzymatic activity (2018), Protein Sci., 27, 1575-1584 .